Organism: Shewanella amazonensis (strain ATCC BAA-1098 / SB2B)

Sub-pathway: AMP from IMP
Step 1 of 2: Adenylosuccinate synthetase, gene purA (Sama_3069), UniProt A1SA65, EC 6.3.4.4
  IMP + L-aspartate + GTP = N(6)-(1,2-dicarboxyethyl)-AMP + GDP + phosphate + 2 H(+) [RHEA:15753]
  Cofactors: Mg(2+)
  Location: Cytoplasm
  Function: Plays an important role in the de novo pathway of purine nucleotide biosynthesis. Catalyzes the first committed step in the biosynthesis of AMP from IMP.
  Evidence for the pathway: by sequence model

Pathway: AMP biosynthesis via de novo pathway (purine metabolism) in Shewanella amazonensis (strain ATCC BAA-1098 / SB2B).
